Drug: Chlorambucil (JAN/USP/INN)
KEGG drug D00266
Also called: Leukeran (TN)

Properties:
* Formula: C14H19Cl2NO2
* Exact mass: 303.0793
* Mol weight: 304.21

Efficacy:
* Antineoplastic, Alkylating agent

Diseases:
* Chronic lymphatic (lymphocytic) leukemia
* Giant follicular lymphoma
* Hodgkin's disease

Targets:
* DNA

Class:
* Antineoplastic
* DG01677  Alkylating agent
* DG01678  Nitrogen mustard analog

Classification:
* Anatomical Therapeutic Chemical (ATC) classification > L ANTINEOPLASTIC AND IMMUNOMODULATING AGENTS > L01 ANTINEOPLASTIC AGENTS > L01A ALKYLATING AGENTS > L01AA Nitrogen mustard analogues > L01AA02 Chlorambucil
* USP drug classification > Antineoplastics > Alkylating Agents > Nitrogen Mustards > Chlorambucil
* Drug groups > Antineoplastic > DG01677  Alkylating agent > DG01678  Nitrogen mustard analog

Comment:
* Same as: C06900
* ATC code: L01AA02
* Product: D00266<US>

Cross-references:
* CAS: 305-03-3
* PubChem: 7847332
* ChEBI: 28830
* PDB-CCD: CBL[PDBj]
* LigandBox: D00266
* NIKKAJI: J1.521K
